Hydrogen sulfide biosynthesis in Acidithiobacillus thiooxidans (Thiobacillus thiooxidans)

Class: Sulfur metabolism

Member: Carbon disulfide hydrolase, gene csh, UniProt S5FT07, EC 3.13.1.5
  carbon disulfide + 2 H2O = 2 hydrogen sulfide + CO2 + 2 H(+) [RHEA:38143] PMID:23836868
  Cofactors: Zn(2+)
  Function: Catalyzes the conversion of carbon disulfide into hydrogen sulfide and carbon dioxide, with carbonyl sulfide as an intermediate. Likely plays a key role in sulfur metabolism that allows A.thiooxidans S1p to grow on carbon disulfide as the main carbon and energy source. Does not show carbonic anhydrase activity (hydration of CO(2) to carbonate).
  Evidence for the pathway: experimental (PMID:23836868)
Member: Carbon disulfide hydrolase, gene csh, UniProt S5FU55, EC 3.13.1.5
  carbon disulfide + 2 H2O = 2 hydrogen sulfide + CO2 + 2 H(+) [RHEA:38143] PMID:23836868
  Cofactors: Zn(2+)
  Evidence for the pathway: experimental (PMID:23836868)
